Relations of Homo sapiens MUC20P1 in Comparative Toxicogenomics Database, through Pathway Commons

MUC20P1 is affected by aristolochic acid A [PMID 33212167].